UGGT2, UDP-glucose glycoprotein glucosyltransferase 2 (Homo sapiens)
============================================================

Lipid-related gene in the LIPID MAPS Proteome Database (LMP006809). Gene ID 55757. UniProt Q05D90.

Synonyms: HUGT2; UGCGL2; UGT2
Map Location: 13q32.1
Summary: UDP-glucose:glycoprotein glucosyltransferase (UGT) is a soluble protein of the endoplasmic reticulum (ER) that selectively reglucosylates unfolded glycoproteins, thus providing quality control for protein transport out of the ER.[supplied by OMIM, Oct 2009]
KEGG pathways: Protein processing in endoplasmic reticulum
Reactome pathways: Calnexin/calreticulin cycle; ER Quality Control Compartment (ERQC)
GO function: UDP-glucose:glycoprotein glucosyltransferase activity (IEA)
GO process: protein glycosylation (IEA)
Domains: UDP-glucose:Glycoprotein Glucosyltransferase